# Hyperinsulinism
Organism: Homo sapiens
Source: DisGeNet, disease

Members (26):
- ABCC8, COL3A1, FANCA, FANCC, FBN1, GCG, GCK, GLUD1, GPX1, HADH, HMOX1, HNF1A, HNF4A, INS, INSR, IRS1, KCNJ11, LEP, LEPR, MC4R, NEIL1, NOS3, PTPN1, RYR3, TRMT10A, TSC22D3